Regulated entity: D-ribulose 5-phosphate
Type: small molecule
Organism: Homo sapiens
Identifier: CHEBI:17363

Curated causal relations that act on it:
1. PGD (6-phosphogluconate dehydrogenase, decarboxylating) up-regulates the quantity of D-ribulose 5-phosphate (small molecule) by chemical modification.
  Evidence (PMID 34775382; Homo sapiens): 6 PG undergoes oxidative decarboxylation by 6-phosphogluconate dehydrogenase (6PGD) producing Ru5P and the second NADPH molecule.
2. 6-phospho-D-gluconate (small molecule) up-regulates the quantity of D-ribulose 5-phosphate (small molecule) as its precursor.
  Evidence (PMID 34775382; Homo sapiens): 6 PG undergoes oxidative decarboxylation by 6-phosphogluconate dehydrogenase (6PGD) producing Ru5P and the second NADPH molecule.
3. RPE (Ribulose-phosphate 3-epimerase) down-regulates the quantity of D-ribulose 5-phosphate (small molecule) by chemical modification.
  Evidence (PMID 34775382; Homo sapiens): The reversible nonoxidative phase starts with Ru5P that is transformed into ribose-5-phosphate (R5P) by ribulose-5-phosphate isomerase. R5P is an essential component of purine and pyrimidine nucleotides biosynthesis. Ru5P may also be converted into xylulose-5-phosphate by ribulose-5-phosphate-3-epimerase, which was reported to enhance glycolytic flux.
4. RPEL1 (Ribulose-phosphate 3-epimerase-like protein 1) down-regulates the quantity of D-ribulose 5-phosphate (small molecule) by chemical modification.
  Evidence (PMID 34775382; Homo sapiens): The reversible nonoxidative phase starts with Ru5P that is transformed into ribose-5-phosphate (R5P) by ribulose-5-phosphate isomerase. R5P is an essential component of purine and pyrimidine nucleotides biosynthesis. Ru5P may also be converted into xylulose-5-phosphate by ribulose-5-phosphate-3-epimerase, which was reported to enhance glycolytic flux.
5. RPIA (Ribose-5-phosphate isomerase) down-regulates the quantity of D-ribulose 5-phosphate (small molecule) by chemical modification.
  Evidence (PMID 34775382; Homo sapiens): The reversible nonoxidative phase starts with Ru5P that is transformed into ribose-5-phosphate (R5P) by ribulose-5-phosphate isomerase. R5P is an essential component of purine and pyrimidine nucleotides biosynthesis. Ru5P may also be converted into xylulose-5-phosphate by ribulose-5-phosphate-3-epimerase, which was reported to enhance glycolytic flux.